Left side:
- D-glyceraldehyde: CHEBI:17378; formula C3H6O3, charge 0; SMILES O=C[C@H](O)CO
- 3-hydroxypyruvate: CHEBI:17180; formula C3H3O4, charge -1; SMILES O=C([O-])C(=O)CO
Right side:
- 2-dehydro-D-gluconate: CHEBI:16808; formula C6H9O7, charge -1; SMILES O=C([O-])C(=O)[C@@H](O)[C@H](O)[C@H](O)CO
Reaction SMILES (left to right): [H]C(=O)[C@H](O)CO.O=C([O-])C(=O)CO>>O=C([O-])C(=O)[C@@H](O)[C@H](O)[C@H](O)CO
Status: approved, chemically balanced.

Enzymes curated in Swiss-Prot (10 proteins, 9 organisms):
- Actinobacillus pleuropneumoniae (Haemophilus pleuropneumoniae): hpc, Hydroxypyruvate/pyruvate aldolase (B4XH86; experimental)
- Cupriavidus necator (strain ATCC 17699 / DSM 428 / KCTC 22496 / NCIMB 10442 / H16 / Stanier 337) (Ralstonia eutropha): H16_B1180, Hydroxypyruvate/pyruvate aldolase (Q0K203; experimental)
- Deinococcus radiodurans (strain ATCC 13939 / DSM 20539 / JCM 16871 / CCUG 27074 / LMG 4051 / NBRC 15346 / NCIMB 9279 / VKM B-1422 / R1): DR_A0291, Hydroxypyruvate/pyruvate aldolase (Q9RYM1; experimental)
- Escherichia coli (strain ATCC 8739 / DSM 1576 / NBRC 3972 / NCIMB 8545 / WDCM 00012 / Crooks): hpcH, 4-hydroxy-2-oxo-heptane-1,7-dioate aldolase (B1IS70; experimental)
- Escherichia coli (strain K12): garL, 5-keto-4-deoxy-D-glucarate aldolase (P23522; experimental); rhmA, 2-keto-3-deoxy-L-rhamnonate aldolase (P76469; experimental)
- Escherichia coli O7:K1 (strain IAI39 / ExPEC): garL, 5-keto-4-deoxy-D-glucarate aldolase (B7NJZ1; experimental)
- Paraburkholderia phytofirmans (strain DSM 17436 / LMG 22146 / PsJN) (Burkholderia phytofirmans): Bphyt_0320, Hydroxypyruvate/pyruvate aldolase Bphyt_0320 (B2T1L6; experimental)
- Pseudomonas aeruginosa: PA50071_1, Hydroxypyruvate/pyruvate aldolase (A0A081HJP9; experimental)
- Roseovarius nubinhibens (strain ATCC BAA-591 / DSM 15170 / ISM): ISM_08390, Hydroxypyruvate/pyruvate aldolase (A3SLS0; experimental)

These participants make up RHEA:80043: D-glyceraldehyde + 3-hydroxypyruvate = 2-dehydro-D-gluconate
Comment: Published in: DOI=10.1039/C6GC02652D de Berardinis V., Guerard-Helaine C., Darii E., Bastard K., Helaine V., Mariage A., Petit J.-L., Poupard N., Sanchez-Moreno I., Stam M., Gefflaut T., Salanoubat M., Lemaire M. Expanding the reaction space of aldolases using hydroxypyruvate as a nucleophilic substrate Green Chem. 19:519-526 (2017)
